Flavonoid biosynthesis in Allium cepa (Onion)

Class: Secondary metabolite biosynthesis

Member: Chalcone--flavanone isomerase, gene CHI, UniProt Q6QHK0, EC 5.5.1.6
  a chalcone = a flavanone.
  Function: Catalyzes the intramolecular cyclization of bicyclic chalcones into tricyclic (S)-flavanones. Responsible for the isomerization of 4,2',4',6'-tetrahydroxychalcone (also termed chalcone) into naringenin (By similarity).
